alpha-naphthoflavone
Mus musculus, Comparative Toxicogenomics Database, MeSH C011512

Alpha-naphthoflavone results in increased phosphorylation of protein:
- Eif2s1, Mapk1, Mapk3, Src (PMID 30508555)

Alpha-naphthoflavone results in increased cleavage of protein:
- Casp12, Casp3, Parp1 (PMID 30508555)

Alpha-naphthoflavone results in increased activity of protein:
- Casp3, Casp8, Casp9 (PMID 18334599)

Alpha-naphthoflavone results in increased expression of mRNA:
- Cyp1a1 (PMID 30508555)
- Mki67 (PMID 39653182)
- Mt1 (PMID 14998373)

Alpha-naphthoflavone results in increased expression of protein:
- Cyp1a1 (PMID 12859983)
- Ddit3 (PMID 30508555)
- Nos2 (PMID 33722737)

Alpha-naphthoflavone analog results in increased activity of protein:
- Cyp1a1 (PMID 12859983)

Alpha-naphthoflavone results in decreased expression of mRNA:
- Cyp1b1 (PMID 39653182)

Alpha-naphthoflavone results in decreased expression of protein:
- Rela (PMID 33722737)

Interactions in context:
- alpha-naphthoflavone binds to and results in decreased activity of AHR protein (PMID 12051995, 12093619, 12111005)
- [alpha-naphthoflavone binds to and results in decreased activity of AHR protein] inhibits the reaction [Tetrachlorodibenzodioxin results in decreased expression of IL10 protein] (PMID 17681673)
- [alpha-naphthoflavone binds to and results in decreased activity of AHR protein] results in decreased susceptibility to [SB 203580 results in increased expression of CYP1A1] (PMID 21732638)
- [alpha-naphthoflavone binds to and results in decreased activity of AHR protein] which results in decreased susceptibility to Benzo(a)pyrene (PMID 9006915)
- alpha-naphthoflavone binds to and results in increased activity of AHR protein (PMID 19828881)
- alpha-naphthoflavone inhibits the reaction [AHR protein promotes the reaction [Benzo(a)pyrene results in increased expression of CYP1B1 mRNA]] (PMID 11577022)
- alpha-naphthoflavone inhibits the reaction [Tetrachlorodibenzodioxin results in increased activity of AHR protein] (PMID 12644593)
- alpha-naphthoflavone inhibits the reaction [Tetrachlorodibenzodioxin results in increased localization of and results in increased activity of AHR protein] (PMID 1329656)
- alpha-naphthoflavone inhibits the reaction [Triclosan results in increased expression of AHR protein] (PMID 39653182)
- ARNT protein affects the reaction [alpha-naphthoflavone results in increased expression of DDIT3 protein] (PMID 30508555)
- alpha-naphthoflavone inhibits the reaction [9,10-Dimethyl-1,2-benzanthracene results in increased cleavage of CASP3 protein] (PMID 35908932)
- alpha-naphthoflavone inhibits the reaction [3,4,3',4'-tetrachlorobiphenyl results in increased expression of CYP1A1 mRNA] (PMID 23099484)
- alpha-naphthoflavone inhibits the reaction [Benzo(a)pyrene results in increased expression of CYP1A1 mRNA] (PMID 17275222)
- alpha-naphthoflavone inhibits the reaction [Particulate Matter results in increased expression of CYP1A1 mRNA] (PMID 27393915)
- alpha-naphthoflavone inhibits the reaction [Tetrachlorodibenzodioxin results in increased activity of CYP1A1 protein] (PMID 12093619, 1329656, 18308446)
- alpha-naphthoflavone inhibits the reaction [Tetrachlorodibenzodioxin results in increased expression of CYP1A1 mRNA] (PMID 12051995, 12111005, 1329656)
- [[alpha-naphthoflavone results in decreased activity of CYP1A2 protein] co-treated with [alpha-naphthoflavone results in decreased activity of CYP1A1 protein]] inhibits the reaction [aristolochic acid I results in increased abundance of [7-(deoxyadenosin-N(6)-yl)aristolactam I co-treated with 7-(deoxyguanosin-N(2)-yl)aristolactam I co-treated with 7-(deoxyadenosin-N(6)--yl)aristolactam II]] (PMID 21932800)
- SRC protein affects the reaction [alpha-naphthoflavone results in increased expression of CYP1A1 mRNA] (PMID 30508555)
- SU 6656 inhibits the reaction [alpha-naphthoflavone results in increased expression of CYP1A1 mRNA] (PMID 30508555)
- [alpha-naphthoflavone results in decreased activity of CYP1A2 protein] which results in decreased reduction of and results in decreased oxidation of 9-anthraldehyde (PMID 21766881)
- alpha-naphthoflavone affects the reaction [Triclosan affects the expression of CYP1B1 protein] (PMID 39653182)
- alpha-naphthoflavone inhibits the reaction [9,10-Dimethyl-1,2-benzanthracene results in increased activity of CYP1B1 protein] (PMID 35908932)
- alpha-naphthoflavone inhibits the reaction [Tetrachlorodibenzodioxin results in increased expression of CYP2C11 mRNA] (PMID 18467041)
- 2-(2-amino-3-methoxyphenyl)-4H-1-benzopyran-4-one inhibits the reaction [alpha-naphthoflavone results in increased expression of DDIT3 protein] (PMID 30508555)
- 2-methyl-2H-pyrazole-3-carboxylic acid (2-methyl-4-o-tolylazophenyl)amide inhibits the reaction [alpha-naphthoflavone results in increased expression of DDIT3 protein] (PMID 30508555)
- Acetylcysteine inhibits the reaction [alpha-naphthoflavone results in increased expression of DDIT3 protein] (PMID 30508555)
- pyrazolanthrone inhibits the reaction [alpha-naphthoflavone results in increased expression of DDIT3 protein] (PMID 30508555)
- salubrinal inhibits the reaction [alpha-naphthoflavone results in increased expression of DDIT3 protein] (PMID 30508555)
- SB 203580 inhibits the reaction [alpha-naphthoflavone results in increased expression of DDIT3 protein] (PMID 30508555)
- SRC protein affects the reaction [alpha-naphthoflavone results in increased expression of DDIT3 protein] (PMID 30508555)
- SU 6656 inhibits the reaction [alpha-naphthoflavone results in increased expression of DDIT3 protein] (PMID 30508555)
- alpha-naphthoflavone inhibits the reaction [Tetrachlorodibenzodioxin results in increased expression of FAS mRNA] (PMID 16940415)
- alpha-naphthoflavone inhibits the reaction [Tetrachlorodibenzodioxin results in increased expression of FASL mRNA] (PMID 16940415)
- alpha-naphthoflavone inhibits the reaction [tetrandrine results in increased expression of FOXP3 mRNA] (PMID 26640276)
- alpha-naphthoflavone inhibits the reaction [tetrandrine results in increased expression of IL10 mRNA] (PMID 26640276)
- alpha-naphthoflavone inhibits the reaction [Particulate Matter results in increased expression of IL1B mRNA] (PMID 27393915)
- SU 6656 inhibits the reaction [alpha-naphthoflavone results in increased phosphorylation of MAPK1 protein] (PMID 30508555)
- SU 6656 inhibits the reaction [alpha-naphthoflavone results in increased phosphorylation of MAPK3 protein] (PMID 30508555)
- Triclosan promotes the reaction [alpha-naphthoflavone results in increased expression of MKI67 mRNA] (PMID 39653182)
- alpha-naphthoflavone affects the reaction [Triclosan results in increased expression of PIK3C3 protein] (PMID 39653182)
- alpha-naphthoflavone inhibits the reaction [beta-Naphthoflavone results in increased expression of PPARA protein] (PMID 21849270)
- alpha-naphthoflavone inhibits the reaction [Triclosan results in decreased expression of PPARG protein] (PMID 39653182)
- alpha-naphthoflavone inhibits the reaction [Particulate Matter results in increased expression of PTGS2 mRNA] (PMID 27393915)
- alpha-naphthoflavone inhibits the reaction [3,4,3',4'-tetrachlorobiphenyl results in increased expression of TNF mRNA] (PMID 23099484)
- alpha-naphthoflavone inhibits the reaction [norisoboldine inhibits the reaction [TNFSF11 protein results in increased expression of VEGFA mRNA]] (PMID 26221077)
- alpha-naphthoflavone inhibits the reaction [9,10-Dimethyl-1,2-benzanthracene results in increased phosphorylation of TRP53 protein] (PMID 35908932)
- alpha-naphthoflavone inhibits the reaction [Benzo(a)pyrene affects the localization of TRP53 protein] (PMID 9006915)

Effects on cell and tissue processes:
- alpha-naphthoflavone inhibits the reaction [[Tetrachlorodibenzodioxin co-treated with AHR protein] results in increased apoptotic process], in Cerebellar Cortex, Neurons, Cells, Cultured (PMID 21534955)
- alpha-naphthoflavone inhibits the reaction [Tetrachlorodibenzodioxin results in increased apoptotic process], in T-Lymphocytes (PMID 18334599)
- alpha-naphthoflavone results in increased apoptotic process, in Hippocampus, Neurons, Cell Line (PMID 30508555)
- alpha-naphthoflavone results in increased calcium ion import into cytosol, in Hippocampus, Neurons, Cell Line (PMID 30508555)
- alpha-naphthoflavone inhibits the reaction [9,10-Dimethyl-1,2-benzanthracene results in increased cell death], in Leydig Cells, Cell Line (PMID 35908932)
- 2-(2-amino-3-methoxyphenyl)-4H-1-benzopyran-4-one inhibits the reaction [alpha-naphthoflavone results in decreased cell growth], in Hippocampus, Neurons, Cell Line (PMID 30508555)
- Acetylcysteine inhibits the reaction [alpha-naphthoflavone results in increased cell growth], in Hippocampus, Neurons, Cell Line (PMID 30508555)
- AHR protein affects the reaction [alpha-naphthoflavone results in decreased cell growth], in Hippocampus, Neurons, Cell Line (PMID 30508555)
- alpha-naphthoflavone results in decreased cell growth, in Hippocampus, Neurons, Cell Line (PMID 30508555)
- ARNT protein affects the reaction [alpha-naphthoflavone results in decreased cell growth], in Hippocampus, Neurons, Cell Line (PMID 30508555)
- benzoylcarbonyl-aspartyl-glutamyl-valyl-aspartyl-fluoromethyl ketone inhibits the reaction [alpha-naphthoflavone results in decreased cell growth], in Hippocampus, Neurons, Cell Line (PMID 30508555)
- Caspase Inhibitors inhibits the reaction [alpha-naphthoflavone results in decreased cell growth], in Hippocampus, Neurons, Cell Line (PMID 30508555)
- DDIT3 protein affects the reaction [alpha-naphthoflavone results in decreased cell growth], in Hippocampus, Neurons, Cell Line (PMID 30508555)
- Egtazic Acid inhibits the reaction [alpha-naphthoflavone results in decreased cell growth], in Hippocampus, Neurons, Cell Line (PMID 30508555)
- pyrazolanthrone inhibits the reaction [alpha-naphthoflavone results in decreased cell growth], in Hippocampus, Neurons, Cell Line (PMID 30508555)
- salubrinal inhibits the reaction [alpha-naphthoflavone results in decreased cell growth], in Hippocampus, Neurons, Cell Line (PMID 30508555)
- SB 203580 inhibits the reaction [alpha-naphthoflavone results in decreased cell growth], in Hippocampus, Neurons, Cell Line (PMID 30508555)
- SRC protein affects the reaction [alpha-naphthoflavone results in decreased cell growth], in Hippocampus, Neurons, Cell Line (PMID 30508555)
- SU 6656 inhibits the reaction [alpha-naphthoflavone results in decreased cell growth], in Hippocampus, Neurons, Cell Line (PMID 30508555)
- alpha-naphthoflavone inhibits the reaction [Hexachlorobenzene affects cell migration], in Mammary Glands, Animal, Epithelial Cells, Cell Line (PMID 28923513)
- alpha-naphthoflavone inhibits the reaction [norisoboldine inhibits the reaction [TNFSF11 protein results in decreased cytoplasmic sequestering of NF-kappaB]], in RAW 264.7 Cells (PMID 26221077)
- alpha-naphthoflavone inhibits the reaction [norisoboldine inhibits the reaction [[TNFSF11 protein results in decreased cytoplasmic sequestering of NF-kappaB] which affects the localization of RELA protein]], in RAW 264.7 Cells (PMID 26221077)
- alpha-naphthoflavone inhibits the reaction [2,2-(2-chlorophenyl-4'-chlorophenyl)-1,1-dichloroethene results in increased lactate dehydrogenase activity], in Embryo, Mammalian, Neocortex, Cells, Cultured (PMID 32721735)
- alpha-naphthoflavone inhibits the reaction [Dichlorodiphenyl Dichloroethylene results in increased lactate dehydrogenase activity], in Embryo, Mammalian, Neocortex, Cells, Cultured (PMID 32721735)
- alpha-naphthoflavone promotes the reaction [Dibutyl Phthalate results in increased lactate dehydrogenase activity], in Neocortex, Neurons, Cells, Cultured (PMID 27581038)
- alpha-naphthoflavone results in increased negative regulation of mitotic cell cycle, in Hippocampus, Neurons, Cell Line (PMID 30508555)
- alpha-naphthoflavone inhibits the reaction [Resveratrol promotes the reaction [enterotoxin B, staphylococcal affects positive regulation of apoptotic process]], in Spleen, Leukocytes, Cells, Cultured (PMID 22646800)
- alpha-naphthoflavone inhibits the reaction [norisoboldine inhibits the reaction [TNFSF11 protein results in increased positive regulation of NIK/NF-kappaB signaling]], in RAW 264.7 Cells (PMID 26221077)
- alpha-naphthoflavone inhibits the reaction [norisoboldine inhibits the reaction [[TNFSF11 protein results in increased positive regulation of NIK/NF-kappaB signaling] which affects the localization of RELA protein]], in RAW 264.7 Cells (PMID 26221077)
- alpha-naphthoflavone inhibits the reaction [norisoboldine results in decreased positive regulation of osteoclast differentiation], in RAW 264.7 Cells (PMID 26221077)
- alpha-naphthoflavone results in increased reactive oxygen species biosynthetic process, in Hippocampus, Neurons, Cell Line (PMID 30508555)
- SU 6656 inhibits the reaction [alpha-naphthoflavone results in increased reactive oxygen species biosynthetic process], in Hippocampus, Neurons, Cell Line (PMID 30508555)
- Acetylcysteine inhibits the reaction [alpha-naphthoflavone affects regulation of mitochondrial membrane potential], in Hippocampus, Neurons, Cell Line (PMID 30508555)
- alpha-naphthoflavone affects regulation of mitochondrial membrane potential, in Hippocampus, Neurons, Cell Line (PMID 30508555)
- Egtazic Acid inhibits the reaction [alpha-naphthoflavone affects regulation of mitochondrial membrane potential], in Hippocampus, Neurons, Cell Line (PMID 30508555)
